Reaction: ADP-beta-D-ribose + L-arginine = 2 H(+) + N(omega)-(ADP-D-ribosyl)-L-arginine + H2O
Mass and charge balanced.
Compounds:
- ADP-beta-D-ribose (MNXM1104545; chebi:191409), C15H23N5O14P2, charge 0, SMILES NC1=C2N=CN([C@@H]3O[C@H](COP(=O)(O)OP(=O)(O)OC[C@H]4O[C@@H](O)[C@H](O)[C@@H]4O)[C@@H](O)[C@H]3O)C2=NC=N1
- L-arginine (MNXM739527; chebi:32682), C6H15N4O2, charge 1, SMILES NC(=[NH2+])NCCC[C@H]([NH3+])C(=O)[O-]
- H(+) (MNXM1; mnx:PROTON), H, charge 1, SMILES [H+]
- N(omega)-(ADP-D-ribosyl)-L-arginine (MNXM3308; chebi:60267), C21H34N9O15P2, charge -1, SMILES NC1=NC=NC2=C1N=CN2[C@@H]1O[C@H](COP(=O)([O-])OP(=O)([O-])OC[C@H]2O[C@H](NC(=[NH2+])NCCC[C@H]([NH3+])C(=O)[O-])[C@H](O)[C@@H]2O)[C@@H](O)[C@H]1O
- H2O (WATER; mnx:WATER), H2O, charge 0, SMILES [H]O[H]

The same reaction in each source database:
- KEGG: N(omega)-(ADP-D-ribosyl)-L-arginine + H2O <=> L-Arginine + ADP-ribose
- MetaCyc: Nomega-(ADP-D-ribosyl)-L-arginine + H2O => ADP-D-ribose + L-arginine
- Rhea: N(omega)-(ADP-D-ribosyl)-L-arginine + H2O = ADP-D-ribose + L-arginine
- ModelSEED: H2O + N(omega)-(ADP-D-ribosyl)-L-arginine = L-Arginine + ADPribose
- VMH: Water + N(Omega)-(Adenosine-5-Diphosphate-D-Ribosyl)-L-Arginine => ADPribose + L-arginine

Names: Nomega-(ADP-D-ribosyl)-L-arginine ADP-ribosylhydrolase; ADP-ribose-L-arginine cleavage enzyme; ADP-ribosylarginine hydrolase; R01886; [protein ADP-ribosylarginine] hydrolase; omega-N-(ADP-D-ribosyl)-L-arginine ADP-ribosylhydrolase; protein-Nomega-(ADP-D-ribosyl)-L-arginine ADP-ribosylhydrolase; protein-omega-N-(ADP-D-ribosyl)-L-arginine ADP-ribosylhydrolase
EC numbers: 3.2.2.19 ([protein ADP-ribosylarginine] hydrolase)
Source identifiers: KEGG R01886, MetaCyc RXN-8732, Rhea 20784, ModelSEED rxn01376, ModelSEED rxn14078, VMH HMR_7626
MetaNetX MNXR147459
